Piperonyl Butoxide
Daphnia pulicaria, Comparative Toxicogenomics Database, MeSH D010882

Effects on cell and tissue processes:
- Piperonyl Butoxide results in increased response to toxic substance, in Tissues (PMID 29059598)
- [Piperonyl Butoxide results in increased response to toxic substance] which results in increased susceptibility to O,O-diethyl O-3,5,6-trichloro-2-pyridyl phosphate, in Tissues (PMID 29059598)
